Transcription factor: TBX20 (T-box transcription factor 20)
Species: Homo sapiens
Database: CollecTRI
Content: signed transcription factor to target gene interactions collected from curated and text-mined resources

Activated targets (2):
- NKX2-5 (NK2 homeobox 5): ExTRI, NTNU curated; PMID 15843409
- MEF2C (myocyte enhancer factor 2C): ExTRI, NTNU curated; PMID 15843409

Repressed targets (2):
- SORBS3 (sorbin and SH3 domain containing 3): GOA; PMID 15901664
- TBX2 (T-box transcription factor 2): GEREDB, GOA; PMID 15843407, 15901664, 19661464

Targets with no sign in the literature, counted as activated by default (4):
- FGF10 (fibroblast growth factor 10): TRRUST; PMID 22303449
- NPPA (natriuretic peptide A): ExTRI; PMID 14978031
- PPARG (peroxisome proliferator activated receptor gamma): ExTRI, NTNU curated; PMID 24247152
- TBX20 (T-box transcription factor 20): ExTRI; PMID 24247152
